Alpha-(1,3)-fucosyltransferase (gene FUT9, UniProt Q9Y231, HMDBP05907, locus 6q16); also called Fuc-TIX, FucT-IX, Fucosyltransferase 9, Fucosyltransferase IX, Galactoside 3-L-fucosyltransferase

Organism: Homo sapiens
Type: enzyme
EC: 2.4.1.152
Location: Single-pass type II membrane protein; Golgi apparatus; Golgi stack membrane
General function: Involved in fucosyltransferase activity
Specific function: Transfers a fucose to lacto-N-neotetraose but not to either alpha2,3-sialyl lacto-N-neotetraose or lacto-N-tetraose. Can catalyze the last step in the biosynthesis of Lewis antigen, the addition of a fucose to precursor polysaccharides
Domains: Glyco_transf_10 (PF00852)

Reactions
GDP-L-fucose + beta-D-galactosyl-(1->3)-N-acetyl-D-glucosaminyl-R = Guanosine diphosphate + beta-D-galactosyl-(1->3)-(alpha-L-fucosyl-(1->4))-N-acetyl-beta-D-glucosaminyl-R (experimental data)
GDP-L-fucose + Paragloboside = GDP+III3Fuc-nLc4Cer (experimental data; R06025)
GDP-L-fucose + nLc6Cer = GDP+V3Fuc-nLc6Cer (experimental data; R06038)
GDP-L-fucose + nLc8Cer = GDP+ (experimental data; R06039)
GDP-L-fucose + VI2Fuc-nLc6 = GDP+ (experimental data; R06076)
GDP-L-fucose + IV2Fuc-nLc4Cer = GDP+III3,IV2Fuc-nLc4Cer (experimental data; R06095)
GDP-L-fucose+ = GDP+ (experimental data; R06222)
GDP-L-fucose+ = GDP+ (experimental data; R06224)
GDP-L-fucose+ = GDP+ (experimental data; R06227)
GDP-L-fucose + nLc6Cer = GDP+III3Fuc-nLc6Cer (experimental data; R06230)
GDP-L-fucose + Sialyl-3-paragloboside = GDP+IV3NeuAc,III3Fuc-nLc4Cer (experimental data; R06075)
GDP-L-fucose + V3Fuc-nLc6Cer = GDP+V3Fuc,III3Fuc-nLc6Cer (experimental data; R06221)
GDP-L-fucose + alpha-2,3-Neu-N-acetyl-1,4-beta-D-galactosyl-N-acetyl-D-glucosaminyl-R = Guanosine diphosphate + alpha-2,3-Neu-N-acetyl-1,4-beta-D-galactosyl-(alpha-1,3-L-fucosyl)-N-acetyl-D-glucosaminyl-R (experimental data)

Associated metabolites
Neolactotetraose; GDP-L-fucose; Guanosine diphosphate

Gene Ontology
Component: membrane; cell part
Function: fucosyltransferase activity; transferase activity, transferring hexosyl groups; catalytic activity; transferase activity; transferase activity, transferring glycosyl groups
Process: metabolic process; macromolecule metabolic process; macromolecule modification; protein modification process; protein amino acid glycosylation

References
PMID 14574404, PMID 15489334, PMID 10386598, PMID 10929005